# RUVBL2 (RuvB like AAA ATPase 2)

Organism: Homo sapiens
Source: PhosphoSitePlus regulatory sites

Modified sites with a known effect (1):
- K456 sumoylation: AFLFNELkGETMDTS | function: molecular association, regulation; intracellular localization | process: chromatin organization, altered; transcription, inhibited | protein binding: HDAC1 (induced) | note: UBC9 levels were increased and SENP1 and SENP6 were decreased in metastatic cells. | PMID 16699503

Protein type: EC 3.6.4.12; Helicase
UniProt: Q9Y230
